globoside NORint (d18:1(4E)) (cpd38061) in ModelSEED biochemistry

formula C59H102N3O33R, charge 0; SMILES *C(=O)N[C@@H](CO[C@@H]1O[C@H](CO)[C@@H](O[C@@H]2O[C@H](CO)[C@H](O[C@H]3O[C@H](CO)[C@H](O)[C@H](O[C@@H]4O[C@H](CO)[C@H](O[C@H]5O[C@H](CO)[C@H](O)[C@H](O[C@@H]6O[C@H](CO)[C@H](O)[C@H](O)[C@H]6NC(C)=O)[C@H]5O)[C@H](O)[C@H]4NC(C)=O)[C@H]3O)[C@H](O)[C@H]2O)[C@H](O)[C@H]1O)[C@H](O)/C=C/CCCCCCCCCCCCC

Synonyms: (Gal)3 (GalNAc)2 (Glc)1 Cer(d18:1); NORint (d18:1)

ChEBI 140617

Formed in:
- UDP-GalNAc + globoside NOR1 (d18:1(4E)) <=> UDP + H+ + globoside NORint (d18:1(4E)) (rxn52063)
Consumed in:
- UDP-D-galactopyranose + globoside NORint (d18:1(4E)) <=> UDP + H+ + globoside NOR2 (d18:1(4E)) (rxn51975)